Pathway and target map
Integrating chemical, genetic, and feasibility assessments for anti-tubercular target validation. Dirk Schnappinger, et al. EMBO Mol Med. 2026 May;18(5). PMC13179349, F1

This graphic depicts pathways (bold) containing Mtb targets for which inhibitors or activators exist that (i) inhibit growth of Mtb and for which (ii) multiple lines of evidence support that growth inhibition is mediated via engagement of the target listed. Targets are considered clinically validated when compounds have shown activity in an EBA (early bactericidal activity) study. Detailed information on each target in this map is provided in Supplementary Table 1

Candidate Homo sapiens genes, from OCR of the figure and alias matching: CAMP
